Ligand: TECTB
Organism: Homo sapiens
Protein name: Beta-tectorin

Receptors in cell-cell communication lists:
CEACAM8 (Cell adhesion molecule CEACAM8): listed by NicheNet v2